MNXR96885: CREATt4 LPAREN 2 RPAREN r

Reaction: 2 Na(+) (MNXM27) [side 1] + creatine (MNXM728947) [side 1] = 2 Na(+) (MNXM27) [side 2] + creatine (MNXM728947) [side 2]
Mass and charge balanced. Transport between compartments.

The same reaction in each source database:
- BiGG CREATt4_2_r (CREATt4 LPAREN 2 RPAREN r): 2 Sodium [cytosol] + Creatine cytosol [cytosol] = 2 Sodium [extracellular] + Creatine cytosol [extracellular]
- VMH CREATt4_2_r: 2 Sodium [extracellular] + creatine [extracellular] => 2 Sodium [cytosol] + creatine [cytosol]
